Curated chemical-gene interactions, Comparative Toxicogenomics Database
Organism: Palaemon elegans

The compound results in increased secretion of protein:
- ITP (PMID 15531641)

Compound: Mercury (MeSH D008628)
